Inhibition, Fatty Acid Beta Oxidation
Key event 1490, AOP-Wiki

Level of organisation: Molecular
Downstream events: Increase, cytosolic fatty acid

Part of:
- Inhibition of fatty acid beta oxidation leading to nonalcoholic steatohepatitis (NASH) (AOP 213, as molecular initiating event)

How it works:
Biological state being measured: fatty acid beta oxidation
Biological compartment: mitochondria or peroxisome
General role in biology: Fatty acid beta oxidation (FABO) is the process by which fatty acids are metabolized into glucose for energy utilization.

How it is measured or detected:
Fatty acid beta oxidation (FABO) can be measured by:
1) Activity of the enzymes that perform FABO
2) Flourescence assays measuring extracellular oxygen consumption
3) Radiolabel assays using labeled palmitate

Taxonomic applicability:
This is a well-known metabolic pathway.